Deposition of Energy
Key event 1686, AOP-Wiki

Level of organisation: Molecular
Component: process energy deposition event (RBO:00015021), action increased
Downstream events: Increase, DNA strand breaks; Increase, Mutations; Increase, Chromosomal aberrations; Increase, lung cancer; Increase, Reactive oxygen species; Increase, DNA damage; Increase risk, microcephaly; Increase in reactive oxygen and nitrogen species (RONS); Increase, Oxidative Stress; Altered, Nitric Oxide Levels; Increase, Endothelial Dysfunction; Occurrence, Abnormal Vascular Remodeling; Increase, Oxidative DNA damage; Increased Modified Proteins; Increase, Cell Proliferation; Occurrence of Cataracts; Altered Bone Cell Homeostasis; Increase, Bone Remodeling; Occurrence, Bone Loss; Increase, Abnormal Neural Remodeling; Tissue resident cell activation; Impairment, Learning and memory
Taxa (evidence): human (moderate), rat (moderate), mouse (moderate), nematode (high), zebrafish (high), thale-cress (high), Scotch pine (moderate), Daphnia magna (high), Chlamydomonas reinhardtii (moderate), common brandling worm (moderate), Lemna minor (high), Salmo salar (low)
Life stages: All life stages (high)
Sex: Unspecific (low)

Part of:
- Deposition of energy leading to population decline via DNA strand breaks and follicular atresia (AOP 216, as molecular initiating event)
- Deposition of energy leading to population decline via DNA strand breaks and oocyte apoptosis (AOP 238, as molecular initiating event)
- Deposition of energy leading to lung cancer (AOP 272, as molecular initiating event)
- Deposition of energy leading to population decline via DNA oxidation and follicular atresia (AOP 299, as molecular initiating event)
- Deposition of energy leading to population decline via DNA oxidation and oocyte apoptosis (AOP 311, as molecular initiating event)
- Deposition of ionizing energy leading to population decline via inhibition of photosynthesis (AOP 386, as molecular initiating event)
- Deposition of ionising energy leading to population decline via mitochondrial dysfunction (AOP 387, as molecular initiating event)
- Deposition of ionising energy  leading to population decline via programmed cell death (AOP 388, as molecular initiating event)
- Deposition of Energy by Ionizing Radiation leading to Acute Myeloid Leukemia (AOP 432, as molecular initiating event)
- Deposition of ionising energy leads to population decline via pollen abnormal (AOP 435, as molecular initiating event)
- Ionizing radiation-induced DNA damage leads to microcephaly via apoptosis and premature cell differentiation (AOP 441, as molecular initiating event)
- Ionizing radiation leads to reduced reproduction in Eisenia fetida via reduced spermatogenesis and cocoon hatchability (AOP 444, as molecular initiating event)
- Deposition of energy leads to abnormal vascular remodeling (AOP 470, as molecular initiating event)
- Energy deposition from internalized Ra-226 decay lower oxygen binding capacity of hemocyanin (AOP 473, as molecular initiating event)
- Deposition of energy leading to occurrence of cataracts (AOP 478, as molecular initiating event)
- Deposition of energy leading to occurrence of bone loss (AOP 482, as molecular initiating event)
- Deposition of Energy Leading to Learning and Memory Impairment (AOP 483, as molecular initiating event)

How it works:
Deposition of energy refers to events where energetic subatomic particles, nuclei, or electromagnetic radiation deposit energy in the media through which they transverse. The energy may either be sufficient (e.g. ionizing radiation) or insufficient (e.g. non-ionizing radiation) to ionize atoms or molecules (Beir et al.,1999).
Ionizing radiation can cause the ejection of electrons from atoms and molecules, thereby resulting in their ionization and the breakage of chemical bonds. The excitation of molecules can also occur without ionization. These events are stochastic and unpredictable. The energy of these subatomic particles or electromagnetic waves ranges from 124 keV to 5.4 MeV and is dependent on the source and type of radiation (Zyla et al., 2020). Not all electromagnetic radiation is ionizing; as the incident radiation must have sufficient energy to free electrons from the electron orbitals of the atom or molecule. The energy deposited can induce direct and indirect ionization events and can result from internal (injections, inhalation, ingestion) or external exposure.
Direct ionization is the principal path where charged particles interact with biological structures such as DNA, proteins or membranes to cause biological damage. Photons, which are electromagnetic waves can also deposit energy to cause direct which themselves can indirectly damage critical targets such as DNA (Beir et al., 1999; Balagamwala et al., 2013) or alter cellular processes. Given the fundamental nature of energy deposition by radioactive/unstable nuclei, nucleons or elementary particles in material, this process is universal to all biological contexts.
The spatial structure of ionizing energy deposition along the resulting particle track is represented as linear energy transfer (LET) (Hall and Giaccia, 2018 UNSCEAR, 2020). High LET refers to energy mostly above 10 keV μm-1 which produces more complex, dense structural damage than low LET radiation (below 10 keV μm-1). Low-LET particles produce sparse ionization events such as photons (X- and gamma rays), as well as high-energy protons. Low LET radiation travels farther into tissue but deposits smaller amounts of energy, whereas high LET radiation, which includes heavy ions, alpha particles and high-energy neutrons, does not travel as far but deposits larger amounts of energy into tissue at the same absorbed dose. The biological effect of the deposition of energy can be modulated by varying dose and dose rate of exposure, such as acute, chronic, or fractionated exposures (Hall and Giaccia, 2018).
Non-ionizing radiation is electromagnetic waves that does not have enough energy to break bonds and induce ion formation but it can cause molecules to excite and vibrate faster resulting in biological effects. Examples of non-ionizing radiation include radio waves (wavelength: 100 km-1m), microwaves (wavelength: 1m-1mm), infrared radiation (wavelength: 1mm- 1 um), visible light (wavelengths: 400-700 nm), and ultraviolet radiation of longer wavelengths such as UVB (wavelengths: 315-400nm) and UVA (wavelengths: 280-315 nm).

How it is measured or detected:
Radiation type | Assay Name | References | Description | OECD Approved Assay
Ionizing radiation | Monte Carlo Simulations (eg. Geant4) | Douglass et al., 2013; Douglass et al., 2012; Zyla et al., 2020 | Monte Carlo simulations are based on a computational algorithm that mathematically models the deposition of energy into materials. | No
Ionizing radiation | Fluorescent Nuclear Track Detector (FNTD) | Sawakuchi, 2016; Niklas, 2013; Kodaira & Konishi, 2015 | FNTDs are biocompatible chips with crystals of aluminum oxide doped with carbon and magnesium; used in conjunction with fluorescent microscopy, these FNTDs allow for the visualization and the linear energy transfer (LET) quantification of tracks produced by the deposition of energy into a material. | No
Ionizing radiation | Tissue equivalent proportional counter (TEPC) | Straume et al, 2015 | Measure the LET spectrum and calculate the equivalent dose | No
Ionizing radiation | alanine dosimeters/NanoDots | Lind et al. 2019 Xie et al., 2022 | Alanine dosimeters use the amino acid alanine to detect radiation-induced changes, and nanodots leverage nano-scale technology to provide high precision and sensitivity in radiation dose measurements | No
Non-ionizing radiation | UV meters or radiometers | Xie et al., 2020 | UVA/UVB (irradiance intensity), UV dosimeters (accumulated irradiance over time), Spectrophotometer (absorption of UV by a substance or material) | No

Taxonomic applicability:
Energy can be deposited into any substrate, both living and non-living; it is independent of age, taxa, sex, or life-stage.
Taxonomic applicability: This MIE is not taxonomically specific.
Life stage applicability: This MIE is not life stage specific.
Sex applicability: This MIE is not sex specific.

References:
Balagamwala, E. H. et al. (2013), “Introduction to radiotherapy and standard teletherapy techniques”, Dev Ophthalmol, Vol. 52, Karger, Basel, https://doi.org/10.1159/000351045
Beir, V. et al. (1999), “The Mechanistic Basis of Radon-Induced Lung Cancer”, in Health Risks of Exposure to Radon: BEIR VI, National Academy Press, Washington, D.C., https://doi.org/10.17226/5499
Douglass, M. et al. (2013), “Monte Carlo investigation of the increased radiation deposition due to gold nanoparticles using kilovoltage and megavoltage photons in a 3D randomized cell model”, Medical Physics, Vol. 40/7, American Institute of Physics, College Park, https://doi.org/10.1118/1.4808150
Douglass, M. et al. (2012), “Development of a randomized 3D cell model for Monte Carlo microdosimetry simulations.”, Medical Physics, Vol. 39/6, American Institute of Physics, College Park, https://doi.org/10.1118/1.4719963
Hall, E. J. and Giaccia, A.J. (2018), Radiobiology for the Radiologist, 8th edition, Wolters Kluwer, Philadelphia.
Kodaira, S. and Konishi, T. (2015), “Co-visualization of DNA damage and ion traversals in live mammalian cells using a fluorescent nuclear track detector.”, Journal of Radiation Research, Vol. 56/2, Oxford University Press, Oxford, https://doi.org/10.1093/jrr/rru091
Lind, O.C., D.H. Oughton and Salbu B. (2019), "The NMBU FIGARO low dose irradiation facility", International Journal of Radiation Biology, Vol. 95/1, Taylor & Francis, London, https://doi.org/10.1080/09553002.2018.1516906.
Sawakuchi, G.O. and Akselrod, M.S. (2016), “Nanoscale measurements of proton tracks using fluorescent nuclear track detectors.”, Medical Physics, Vol. 43/5, American Institute of Physics, College Park, https://doi.org/10.1118/1.4947128
Straume, T. et al. (2015), “Compact Tissue-equivalent Proportional Counter for Deep Space Human Missions.”, Health physics, Vol. 109/4, Lippincott Williams & Wilkins, Philadelphia, https://doi.org/10.1097/HP.0000000000000334
Niklas, M. et al. (2013), “Engineering cell-fluorescent ion track hybrid detectors.”, Radiation Oncology, Vol. 8/104, BioMed Central, London, https://doi.org/10.1186/1748- 717X-8-141
UNSCEAR (2020), Sources, effects and risks of ionizing radiation, United Nations.
Xie, Li. et al. (2022), "Ultraviolet B Modulates Gamma Radiation-Induced Stress Responses in Lemna Minor at Multiple Levels of Biological Organisation", SSRN, Elsevier, Amsterdam, http://dx.doi.org/10.2139/ssrn.4081705 .
Zyla, P.A. et al. (2020), Review of particle physics: Progress of Theoretical and Experimental Physics, 2020 Edition, Oxford University Press, Oxford.